aminoglycoside 6'-N-acetyltransferase I
KEGG ortholog K18815
Symbol: aac6-I
EC: 2.3.1.82

[Functional classification]
* KEGG Orthology (KO) > Brite Hierarchies > Protein families: signaling and cellular processes > Antimicrobial resistance genes
* Enzymes > 2. Transferases > 2.3  Acyltransferases > 2.3.1  Transferring groups other than aminoacyl groups > 2.3.1.82  aminoglycoside 6'-N-acetyltransferase
* Antimicrobial resistance genes > Gene variants > Aminoglycoside resistance genes > N-Acetyltransferases
* Antimicrobial resistance: KEGG signatures [br01600.html] > Signature KOs for antimicrobial resistance

[Cross-references]
* COG: COG0456
* GO: 0047663

[References]
* Tenover FC et al. Cloning and sequencing of a gene encoding an aminoglycoside 6'-N-acetyltransferase from an R factor of Citrobacter diversus. J Bacteriol 170:471-3 (1988) PMID:2826403
